Organism: Homo sapiens

Regulation collected from pathway and interaction resources:
LRRK2 (Leucine-rich repeat serine/threonine-protein kinase 2) activates [this gene product] [HINT, IntAct, Lit-BM-17, REACH, RLIMS-P, SIGNOR, Sparser; PMID 24510904, 31552791, 38127736, 29212815, 29223392, 31435807]
E2F4 (Transcription factor E2F4) regulates transcription of [this gene product] [HTRIdb; PMID 17531812]
Phosphorylation at Thr71 by LRRK2 [SIGNOR, Sparser; PMID 29212815]
Phosphorylation at Ser72 by LRRK2 [REACH, RLIMS-P, SIGNOR, Sparser; PMID 29212815, 29223392, 31435807]
Binding partners, no direction known: LDOC1 [HuRI, IntAct; PMID 31515488, 32296183]; LSM7 [HPRD, SPIKE; PMID 15231747, 17145710]

Intercellular roles and location: intracellular, plasma membrane

Target: RAB29
Identifier: O14966
Protein name: Ras-related protein Rab-29